Pathway figure: Effect of adding 10 mg/L AOS induction on genes on the H
Paper: Improvement of Biocontrol Efficiency of Hanseniaspora thailandica Induced by Alginate Oligosaccharide Against Banana Anthracnose Caused by Colletotrichum musae. Yinfeng Wu, et al. J Fungi (Basel). 2025 Dec;11(12). PMC12734200, F10
Candidate Homo sapiens genes, from OCR of the figure and alias matching: RPS3, RPL10, MT-CO2, MT-CO3

Caption: Effect of adding 10 mg/L AOS induction on genes on the H. thailandica Lg 3 ribosomal pathway. The blue box represents downregulation, and the orange box represents the regulation level not changed
